Membrane rigidification

Organism: Oryza sativa
Source: Plant Reactome R-OSA-8879059

Parent pathway: Response to cold temperature

Steps:

1. Membrane rigidification
Activated by: cold temperature